RNY5 (Homo sapiens): relations recorded in Comparative Toxicogenomics Database

RNY5 is affected by (-)-anisomycin [PMID 10455152]; actinomycin D [PMID 10455152]; testosterone [PMID 33359661]; valproic acid [PMID 29154799]; zinc sulfate [PMID 10455152].